pectinesterase
EC 3.1.1.11
Class: Hydrolases > Acting on ester bonds > Carboxylic-ester hydrolases
Systematic name: pectin pectylhydrolase
Also called: pectin demethoxylase; pectin methoxylase; pectin methylesterase; pectase; pectin methyl esterase; pectinoesterase

[Reaction]
* pectin + n H2O = n methanol + pectate

[Reactions in KEGG]
* Pectin + n H2O <=> n Methanol + Pectic acid (R06250)
* Pectin + n H2O <=> n Methanol + Pectate (R02362)

[Substrates]
* pectin; H2O

[Products]
* methanol; pectate

[Pathways]
* Pentose and glucuronate interconversions (map00040)
* Metabolic pathways (map01100)

[Orthologs]
* pectinesterase (K01051): Arabidopsis AT1G02810, PMEPCRA, AT1G11590, PME2, PPME1, PE11, AT2G45220, VGDH1, AT2G47550, AT3G05610, AT3G05620, AT3G06830, AT3G10720, PME3, AT3G27980, PME31, AT3G43270, AT3G47400, AT3G60730, PME38, AT4G02300, AT4G02320, ATPMEPCRB, AT4G03930, PME44, AT5G04970, AT5G07410, AT5G19730, AT5G27870, AT5G49180, AT5G51490, AT5G51500, QRT1, AT5G61680; E. coli ybhC

[History]
* EC 3.1.1.11 created 1961

[References]
* DEUEL H and STUTZ E. Pectic substances and pectic enzymes. Adv Enzymol Relat Subj Biochem 20:341-82 (1958) PMID:13605988
* LINEWEAVER H and JANSEN EF. Pectic enzymes. Adv Enzymol Relat Subj Biochem 11:267-95 (1951) PMID:24540593
* Mills GB. A biochemical study of Pseudomonas prunicola Wormald. 1. Pectin esterase. Biochem J 44:302-5 (1949) PMID:16748520
